Fluorescein-5-isothiocyanate
Mus musculus, Comparative Toxicogenomics Database, MeSH D016650

Fluorescein-5-isothiocyanate results in increased expression of protein:
- Il13, Il6, Tpsab1, Trpa1 (PMID 28240277)
- Il4, Il5, Tslp (PMID 27863430)
- Hmox1, Nqo1 (PMID 27871981)

Fluorescein-5-isothiocyanate results in increased phosphorylation of protein:
- Rela, Stat3, Stat5a, Stat6 (PMID 27863430)

Fluorescein-5-isothiocyanate results in decreased expression of protein:
- Ifng (PMID 27863430)

Fluorescein-5-isothiocyanate results in increased expression of mRNA:
- Trpa1 (PMID 28240277)

Interactions in context:
- [Melatonin co-treated with diisodecyl phthalate co-treated with Fluorescein-5-isothiocyanate] results in increased expression of HMOX1 protein (PMID 27871981)
- [Dibutyl Phthalate co-treated with Fluorescein-5-isothiocyanate] results in increased secretion of IFNG protein (PMID 29198882)
- [Fluorescein-5-isothiocyanate co-treated with tributyrin] results in increased secretion of IFNG protein (PMID 36870414)
- [Fluorescein-5-isothiocyanate co-treated with tricaproin] results in increased secretion of IFNG protein (PMID 36870414)
- pyrrolidine dithiocarbamic acid inhibits the reaction [Fluorescein-5-isothiocyanate results in decreased expression of IFNG protein] (PMID 27863430)
- [tributyrin co-treated with Fluorescein-5-isothiocyanate] results in increased secretion of IFNG protein (PMID 29198882)
- 2-(1,3-dimethyl-2,6-dioxo-1,2,3,6-tetrahydro-7H-purin-7-yl)-N-(4-isopropylphenyl)acetamide inhibits the reaction [diisononyl phthalate promotes the reaction [Fluorescein-5-isothiocyanate results in increased expression of IL13 protein]] (PMID 28240277)
- diisononyl phthalate promotes the reaction [Fluorescein-5-isothiocyanate results in increased expression of IL13 protein] (PMID 28240277)
- [Fluorescein-5-isothiocyanate co-treated with tributyrin] results in increased secretion of IL17A protein (PMID 36870414)
- [Dibutyl Phthalate co-treated with Fluorescein-5-isothiocyanate] results in increased secretion of IL4 protein (PMID 29198882)
- [dibutyrylglycerol analog co-treated with Fluorescein-5-isothiocyanate] affects the secretion of IL4 protein (PMID 29198882)
- diisodecyl phthalate promotes the reaction [Fluorescein-5-isothiocyanate results in increased expression of IL4 protein] (PMID 27871981)
- diisononyl phthalate promotes the reaction [Fluorescein-5-isothiocyanate results in increased expression of IL4 protein] (PMID 27863430)
- [Fluorescein-5-isothiocyanate co-treated with tributyrin] results in increased secretion of IL4 protein (PMID 36870414)
- [Fluorescein-5-isothiocyanate co-treated with tricaproin] results in increased secretion of IL4 protein (PMID 36870414)
- Melatonin inhibits the reaction [diisodecyl phthalate promotes the reaction [Fluorescein-5-isothiocyanate results in increased expression of IL4 protein]] (PMID 27871981)
- pyrrolidine dithiocarbamic acid inhibits the reaction [diisononyl phthalate promotes the reaction [Fluorescein-5-isothiocyanate results in increased expression of IL4 protein]] (PMID 27863430)
- pyrrolidine dithiocarbamic acid inhibits the reaction [Fluorescein-5-isothiocyanate results in increased expression of IL4 protein] (PMID 27863430)
- [tributyrin co-treated with Fluorescein-5-isothiocyanate] results in increased secretion of IL4 protein (PMID 29198882)
- diisononyl phthalate promotes the reaction [Fluorescein-5-isothiocyanate results in increased expression of IL5 protein] (PMID 27863430)
- pyrrolidine dithiocarbamic acid inhibits the reaction [diisononyl phthalate promotes the reaction [Fluorescein-5-isothiocyanate results in increased expression of IL5 protein]] (PMID 27863430)
- pyrrolidine dithiocarbamic acid inhibits the reaction [Fluorescein-5-isothiocyanate results in increased expression of IL5 protein] (PMID 27863430)
- 2-(1,3-dimethyl-2,6-dioxo-1,2,3,6-tetrahydro-7H-purin-7-yl)-N-(4-isopropylphenyl)acetamide inhibits the reaction [diisononyl phthalate promotes the reaction [Fluorescein-5-isothiocyanate results in increased expression of IL6 protein]] (PMID 28240277)
- diisononyl phthalate promotes the reaction [Fluorescein-5-isothiocyanate results in increased expression of IL6 protein] (PMID 28240277)
- [Melatonin co-treated with diisodecyl phthalate co-treated with Fluorescein-5-isothiocyanate] results in increased expression of NFE2L2 protein (PMID 27871981)
- diisodecyl phthalate inhibits the reaction [Fluorescein-5-isothiocyanate results in increased expression of NQO1 protein] (PMID 27871981)
- Melatonin inhibits the reaction [diisodecyl phthalate inhibits the reaction [Fluorescein-5-isothiocyanate results in increased expression of NQO1 protein]] (PMID 27871981)
- [2-(1,3-dimethyl-2,6-dioxo-1,2,3,6-tetrahydro-7H-purin-7-yl)-N-(4-isopropylphenyl)acetamide co-treated with diisononyl phthalate] promotes the reaction [Fluorescein-5-isothiocyanate results in increased phosphorylation of RELA protein] (PMID 28240277)
- [diisodecyl phthalate co-treated with Fluorescein-5-isothiocyanate] results in increased phosphorylation of RELA protein (PMID 27871981)
- diisononyl phthalate promotes the reaction [Fluorescein-5-isothiocyanate results in increased phosphorylation of RELA protein] (PMID 27863430, 28240277)
- Melatonin inhibits the reaction [[diisodecyl phthalate co-treated with Fluorescein-5-isothiocyanate] results in increased phosphorylation of RELA protein] (PMID 27871981)
- pyrrolidine dithiocarbamic acid inhibits the reaction [diisononyl phthalate promotes the reaction [Fluorescein-5-isothiocyanate results in increased phosphorylation of RELA protein]] (PMID 27863430)
- pyrrolidine dithiocarbamic acid inhibits the reaction [Fluorescein-5-isothiocyanate results in increased phosphorylation of RELA protein] (PMID 27863430)
- diisodecyl phthalate promotes the reaction [Fluorescein-5-isothiocyanate results in increased phosphorylation of STAT3 protein] (PMID 27871981)
- diisononyl phthalate promotes the reaction [Fluorescein-5-isothiocyanate results in increased phosphorylation of STAT3 protein] (PMID 27863430)
- Melatonin inhibits the reaction [diisodecyl phthalate promotes the reaction [Fluorescein-5-isothiocyanate results in increased phosphorylation of STAT3 protein]] (PMID 27871981)
- pyrrolidine dithiocarbamic acid inhibits the reaction [diisononyl phthalate promotes the reaction [Fluorescein-5-isothiocyanate results in increased phosphorylation of STAT3 protein]] (PMID 27863430)
- pyrrolidine dithiocarbamic acid inhibits the reaction [Fluorescein-5-isothiocyanate results in increased phosphorylation of STAT3 protein] (PMID 27863430)
- diisodecyl phthalate promotes the reaction [Fluorescein-5-isothiocyanate results in increased phosphorylation of STAT5 protein] (PMID 27871981)
- diisononyl phthalate promotes the reaction [Fluorescein-5-isothiocyanate results in increased phosphorylation of STAT5 protein] (PMID 27863430)
- Melatonin inhibits the reaction [diisodecyl phthalate promotes the reaction [Fluorescein-5-isothiocyanate results in increased phosphorylation of STAT5 protein]] (PMID 27871981)
- pyrrolidine dithiocarbamic acid inhibits the reaction [diisononyl phthalate promotes the reaction [Fluorescein-5-isothiocyanate results in increased phosphorylation of STAT5 protein]] (PMID 27863430)
- pyrrolidine dithiocarbamic acid inhibits the reaction [Fluorescein-5-isothiocyanate results in increased phosphorylation of STAT5 protein] (PMID 27863430)
- diisodecyl phthalate promotes the reaction [Fluorescein-5-isothiocyanate results in increased phosphorylation of STAT6 protein] (PMID 27871981)
- diisononyl phthalate promotes the reaction [Fluorescein-5-isothiocyanate results in increased phosphorylation of STAT6 protein] (PMID 27863430)
- Melatonin inhibits the reaction [diisodecyl phthalate promotes the reaction [Fluorescein-5-isothiocyanate results in increased phosphorylation of STAT6 protein]] (PMID 27871981)
- pyrrolidine dithiocarbamic acid inhibits the reaction [diisononyl phthalate promotes the reaction [Fluorescein-5-isothiocyanate results in increased phosphorylation of STAT6 protein]] (PMID 27863430)
- 2-(1,3-dimethyl-2,6-dioxo-1,2,3,6-tetrahydro-7H-purin-7-yl)-N-(4-isopropylphenyl)acetamide inhibits the reaction [diisononyl phthalate promotes the reaction [Fluorescein-5-isothiocyanate results in increased expression of TPSAB1 protein]] (PMID 28240277)
- diisononyl phthalate promotes the reaction [Fluorescein-5-isothiocyanate results in increased expression of TPSAB1 protein] (PMID 28240277)
- 2-(1,3-dimethyl-2,6-dioxo-1,2,3,6-tetrahydro-7H-purin-7-yl)-N-(4-isopropylphenyl)acetamide inhibits the reaction [diisononyl phthalate promotes the reaction [Fluorescein-5-isothiocyanate results in increased expression of TRPA1 mRNA]] (PMID 28240277)
- 2-(1,3-dimethyl-2,6-dioxo-1,2,3,6-tetrahydro-7H-purin-7-yl)-N-(4-isopropylphenyl)acetamide inhibits the reaction [diisononyl phthalate promotes the reaction [Fluorescein-5-isothiocyanate results in increased expression of TRPA1 protein]] (PMID 28240277)
- diisononyl phthalate promotes the reaction [Fluorescein-5-isothiocyanate results in increased expression of TRPA1 mRNA] (PMID 28240277)
- diisononyl phthalate promotes the reaction [Fluorescein-5-isothiocyanate results in increased expression of TRPA1 protein] (PMID 28240277)
- pyrrolidine dithiocarbamic acid inhibits the reaction [diisononyl phthalate promotes the reaction [Fluorescein-5-isothiocyanate results in increased expression of TRPA1 mRNA]] (PMID 28240277)
- pyrrolidine dithiocarbamic acid inhibits the reaction [diisononyl phthalate promotes the reaction [Fluorescein-5-isothiocyanate results in increased expression of TRPA1 protein]] (PMID 28240277)
- [2-(1,3-dimethyl-2,6-dioxo-1,2,3,6-tetrahydro-7H-purin-7-yl)-N-(4-isopropylphenyl)acetamide co-treated with diisononyl phthalate] promotes the reaction [Fluorescein-5-isothiocyanate results in increased expression of TSLP protein] (PMID 28240277)
- diisodecyl phthalate promotes the reaction [Fluorescein-5-isothiocyanate results in increased expression of TSLP protein] (PMID 27871981)
- diisononyl phthalate promotes the reaction [Fluorescein-5-isothiocyanate results in increased expression of TSLP protein] (PMID 27863430, 28240277)
- Melatonin inhibits the reaction [diisodecyl phthalate promotes the reaction [Fluorescein-5-isothiocyanate results in increased expression of TSLP protein]] (PMID 27871981)
- pyrrolidine dithiocarbamic acid inhibits the reaction [diisononyl phthalate promotes the reaction [Fluorescein-5-isothiocyanate results in increased expression of TSLP protein]] (PMID 27863430)
- pyrrolidine dithiocarbamic acid inhibits the reaction [Fluorescein-5-isothiocyanate results in increased expression of TSLP protein] (PMID 27863430)

Effects on cell and tissue processes:
- Dibutyl Phthalate promotes the reaction [Fluorescein-5-isothiocyanate results in increased dendritic cell migration], in Lymph Nodes (PMID 29198882)
- [Fluorescein-5-isothiocyanate co-treated with tributyrin] results in increased dendritic cell migration, in Lymph Nodes (PMID 36870414)
- [Fluorescein-5-isothiocyanate co-treated with tricaprin] results in increased dendritic cell migration, in Lymph Nodes (PMID 36870414)
- [Fluorescein-5-isothiocyanate co-treated with tricaproin] results in increased dendritic cell migration, in Lymph Nodes (PMID 36870414)
- [Fluorescein-5-isothiocyanate co-treated with tricaprylin] results in increased dendritic cell migration, in Lymph Nodes (PMID 36870414)
- Fluorescein-5-isothiocyanate results in increased dendritic cell migration, in Lymph Nodes (PMID 29198882)
- tributyrin promotes the reaction [Fluorescein-5-isothiocyanate results in increased dendritic cell migration], in Lymph Nodes (PMID 29198882)
- diisononyl phthalate promotes the reaction [[Fluorescein-5-isothiocyanate results in increased detection of oxidative stress] which results in decreased abundance of Glutathione], in Ear (PMID 27863430)
- diisononyl phthalate promotes the reaction [[Fluorescein-5-isothiocyanate results in increased detection of oxidative stress] which results in decreased abundance of Glutathione], in Spleen (PMID 27863430)
- diisononyl phthalate promotes the reaction [[Fluorescein-5-isothiocyanate results in increased detection of oxidative stress] which results in increased abundance of Malondialdehyde], in Ear (PMID 27863430)
- diisononyl phthalate promotes the reaction [[Fluorescein-5-isothiocyanate results in increased detection of oxidative stress] which results in increased abundance of Malondialdehyde], in Spleen (PMID 27863430)
- diisononyl phthalate promotes the reaction [[Fluorescein-5-isothiocyanate results in increased detection of oxidative stress] which results in increased abundance of Reactive Oxygen Species], in Ear (PMID 27863430)
- diisononyl phthalate promotes the reaction [[Fluorescein-5-isothiocyanate results in increased detection of oxidative stress] which results in increased abundance of Reactive Oxygen Species], in Spleen (PMID 27863430)
- Fluorescein-5-isothiocyanate results in increased detection of oxidative stress, in Ear (PMID 27863430)
- Fluorescein-5-isothiocyanate results in increased detection of oxidative stress, in Spleen (PMID 27863430)
- [Fluorescein-5-isothiocyanate results in increased detection of oxidative stress] which results in decreased abundance of Glutathione, in Ear (PMID 27863430)
- [Fluorescein-5-isothiocyanate results in increased detection of oxidative stress] which results in decreased abundance of Glutathione, in Spleen (PMID 27863430)
- [Fluorescein-5-isothiocyanate results in increased detection of oxidative stress] which results in increased abundance of Malondialdehyde, in Ear (PMID 27863430)
- [Fluorescein-5-isothiocyanate results in increased detection of oxidative stress] which results in increased abundance of Malondialdehyde, in Spleen (PMID 27863430)
- [Fluorescein-5-isothiocyanate results in increased detection of oxidative stress] which results in increased abundance of Reactive Oxygen Species, in Ear (PMID 27863430)
- [Fluorescein-5-isothiocyanate results in increased detection of oxidative stress] which results in increased abundance of Reactive Oxygen Species, in Spleen (PMID 27863430)
- pyrrolidine dithiocarbamic acid inhibits the reaction [diisononyl phthalate promotes the reaction [[Fluorescein-5-isothiocyanate results in increased detection of oxidative stress] which results in decreased abundance of Glutathione]], in Ear (PMID 27863430)
- pyrrolidine dithiocarbamic acid inhibits the reaction [diisononyl phthalate promotes the reaction [[Fluorescein-5-isothiocyanate results in increased detection of oxidative stress] which results in decreased abundance of Glutathione]], in Spleen (PMID 27863430)
- pyrrolidine dithiocarbamic acid inhibits the reaction [diisononyl phthalate promotes the reaction [[Fluorescein-5-isothiocyanate results in increased detection of oxidative stress] which results in increased abundance of Malondialdehyde]], in Ear (PMID 27863430)
- pyrrolidine dithiocarbamic acid inhibits the reaction [diisononyl phthalate promotes the reaction [[Fluorescein-5-isothiocyanate results in increased detection of oxidative stress] which results in increased abundance of Malondialdehyde]], in Spleen (PMID 27863430)
- pyrrolidine dithiocarbamic acid inhibits the reaction [diisononyl phthalate promotes the reaction [[Fluorescein-5-isothiocyanate results in increased detection of oxidative stress] which results in increased abundance of Reactive Oxygen Species]], in Ear (PMID 27863430)
- pyrrolidine dithiocarbamic acid inhibits the reaction [diisononyl phthalate promotes the reaction [[Fluorescein-5-isothiocyanate results in increased detection of oxidative stress] which results in increased abundance of Reactive Oxygen Species]], in Spleen (PMID 27863430)
- pyrrolidine dithiocarbamic acid inhibits the reaction [[Fluorescein-5-isothiocyanate results in increased detection of oxidative stress] which results in decreased abundance of Glutathione], in Ear (PMID 27863430)
- pyrrolidine dithiocarbamic acid inhibits the reaction [[Fluorescein-5-isothiocyanate results in increased detection of oxidative stress] which results in decreased abundance of Glutathione], in Spleen (PMID 27863430)
- pyrrolidine dithiocarbamic acid inhibits the reaction [[Fluorescein-5-isothiocyanate results in increased detection of oxidative stress] which results in increased abundance of Malondialdehyde], in Ear (PMID 27863430)
- pyrrolidine dithiocarbamic acid inhibits the reaction [[Fluorescein-5-isothiocyanate results in increased detection of oxidative stress] which results in increased abundance of Malondialdehyde], in Spleen (PMID 27863430)
- diisodecyl phthalate promotes the reaction [Fluorescein-5-isothiocyanate results in decreased glutathione biosynthetic process], in Ear, Skin (PMID 27871981)
- Fluorescein-5-isothiocyanate results in decreased glutathione biosynthetic process, in Ear, Skin (PMID 27871981)
- Melatonin inhibits the reaction [diisodecyl phthalate promotes the reaction [Fluorescein-5-isothiocyanate results in decreased glutathione biosynthetic process]], in Ear, Skin (PMID 27871981)
- diisodecyl phthalate promotes the reaction [Fluorescein-5-isothiocyanate results in increased hypersensitivity], in Ear, Skin (PMID 27871981)
- Fluorescein-5-isothiocyanate results in increased hypersensitivity, in Ear, Skin (PMID 27871981)
- Melatonin inhibits the reaction [diisodecyl phthalate promotes the reaction [Fluorescein-5-isothiocyanate results in increased hypersensitivity]], in Ear, Skin (PMID 27871981)
- diisononyl phthalate promotes the reaction [Fluorescein-5-isothiocyanate results in increased IgE immunoglobulin complex, circulating], in Serum (PMID 27863430)
- Fluorescein-5-isothiocyanate results in increased IgE immunoglobulin complex, circulating, in Serum (PMID 27863430)
- pyrrolidine dithiocarbamic acid inhibits the reaction [diisononyl phthalate promotes the reaction [Fluorescein-5-isothiocyanate results in increased IgE immunoglobulin complex, circulating]], in Serum (PMID 27863430)
- pyrrolidine dithiocarbamic acid inhibits the reaction [Fluorescein-5-isothiocyanate results in increased IgE immunoglobulin complex, circulating], in Serum (PMID 27863430)
- 2-(1,3-dimethyl-2,6-dioxo-1,2,3,6-tetrahydro-7H-purin-7-yl)-N-(4-isopropylphenyl)acetamide inhibits the reaction [diisononyl phthalate promotes the reaction [Fluorescein-5-isothiocyanate results in increased IgG immunoglobulin complex, circulating]], in Serum (PMID 28240277)
- diisononyl phthalate promotes the reaction [Fluorescein-5-isothiocyanate results in increased IgG immunoglobulin complex, circulating], in Serum (PMID 28240277)
- Fluorescein-5-isothiocyanate results in increased IgG immunoglobulin complex, circulating, in Serum (PMID 28240277)
- 2-(1,3-dimethyl-2,6-dioxo-1,2,3,6-tetrahydro-7H-purin-7-yl)-N-(4-isopropylphenyl)acetamide inhibits the reaction [diisononyl phthalate promotes the reaction [Fluorescein-5-isothiocyanate results in increased leukocyte migration involved in inflammatory response]], in Skin (PMID 28240277)
- diisodecyl phthalate promotes the reaction [Fluorescein-5-isothiocyanate results in increased leukocyte migration involved in inflammatory response], in Ear, Skin (PMID 27871981)
- diisononyl phthalate promotes the reaction [Fluorescein-5-isothiocyanate results in increased leukocyte migration involved in inflammatory response], in Skin (PMID 28240277)
- diisononyl phthalate promotes the reaction [Fluorescein-5-isothiocyanate results in increased leukocyte migration involved in inflammatory response], in Ear (PMID 27863430)
- Fluorescein-5-isothiocyanate results in increased leukocyte migration involved in inflammatory response, in Ear, Skin (PMID 27871981)
- Fluorescein-5-isothiocyanate results in increased leukocyte migration involved in inflammatory response, in Dermis (PMID 28240277)
- Fluorescein-5-isothiocyanate results in increased leukocyte migration involved in inflammatory response, in Subcutaneous Tissue (PMID 28240277)
- Fluorescein-5-isothiocyanate results in increased leukocyte migration involved in inflammatory response, in Skin (PMID 28240277)
- Fluorescein-5-isothiocyanate results in increased leukocyte migration involved in inflammatory response, in Ear (PMID 27863430)
- Melatonin inhibits the reaction [diisodecyl phthalate promotes the reaction [Fluorescein-5-isothiocyanate results in increased leukocyte migration involved in inflammatory response]], in Ear, Skin (PMID 27871981)
- pyrrolidine dithiocarbamic acid inhibits the reaction [diisononyl phthalate promotes the reaction [Fluorescein-5-isothiocyanate results in increased leukocyte migration involved in inflammatory response]], in Ear (PMID 27863430)
- pyrrolidine dithiocarbamic acid inhibits the reaction [Fluorescein-5-isothiocyanate results in increased leukocyte migration involved in inflammatory response], in Ear (PMID 27863430)
- 2-(1,3-dimethyl-2,6-dioxo-1,2,3,6-tetrahydro-7H-purin-7-yl)-N-(4-isopropylphenyl)acetamide inhibits the reaction [diisononyl phthalate promotes the reaction [[Fluorescein-5-isothiocyanate results in increased expression of TPSAB1 protein] which results in increased mast cell degranulation]], in Mast Cells (PMID 28240277)
- 2-(1,3-dimethyl-2,6-dioxo-1,2,3,6-tetrahydro-7H-purin-7-yl)-N-(4-isopropylphenyl)acetamide inhibits the reaction [diisononyl phthalate promotes the reaction [Fluorescein-5-isothiocyanate results in increased mast cell degranulation]], in Mast Cells (PMID 28240277)
- diisodecyl phthalate promotes the reaction [Fluorescein-5-isothiocyanate results in increased mast cell degranulation], in Ear, Skin (PMID 27871981)
- diisononyl phthalate promotes the reaction [[Fluorescein-5-isothiocyanate results in increased expression of TPSAB1 protein] which results in increased mast cell degranulation], in Mast Cells (PMID 28240277)
- diisononyl phthalate promotes the reaction [Fluorescein-5-isothiocyanate results in increased mast cell degranulation], in Mast Cells (PMID 28240277)
- [Fluorescein-5-isothiocyanate results in increased expression of TPSAB1 protein] which results in increased mast cell degranulation, in Mast Cells (PMID 28240277)
- Fluorescein-5-isothiocyanate results in increased mast cell degranulation, in Ear, Skin (PMID 27871981)
- Fluorescein-5-isothiocyanate results in increased mast cell degranulation, in Mast Cells (PMID 28240277)
- diisononyl phthalate promotes the reaction [[Fluorescein-5-isothiocyanate results in increased mast cell proliferation] which results in increased mast cell granule], in Ear (PMID 27863430)
- [Fluorescein-5-isothiocyanate results in increased mast cell proliferation] which results in increased mast cell granule, in Ear (PMID 27863430)
- pyrrolidine dithiocarbamic acid inhibits the reaction [diisononyl phthalate promotes the reaction [[Fluorescein-5-isothiocyanate results in increased mast cell proliferation] which results in increased mast cell granule]], in Ear (PMID 27863430)
- pyrrolidine dithiocarbamic acid inhibits the reaction [[Fluorescein-5-isothiocyanate results in increased mast cell proliferation] which results in increased mast cell granule], in Ear (PMID 27863430)
- Fluorescein-5-isothiocyanate results in increased mast cell proliferation, in Ear (PMID 27863430)
- 2-(1,3-dimethyl-2,6-dioxo-1,2,3,6-tetrahydro-7H-purin-7-yl)-N-(4-isopropylphenyl)acetamide inhibits the reaction [diisononyl phthalate promotes the reaction [Fluorescein-5-isothiocyanate affects neutrophil homeostasis]], in Blood (PMID 28240277)
- diisononyl phthalate promotes the reaction [Fluorescein-5-isothiocyanate affects neutrophil homeostasis], in Blood (PMID 28240277)
- Fluorescein-5-isothiocyanate affects neutrophil homeostasis, in Blood (PMID 28240277)
- [Dibutyl Phthalate results in increased positive regulation of dendritic cell antigen processing and presentation] which results in increased uptake of Fluorescein-5-isothiocyanate, in Skin, Dendritic Cells (PMID 30503584)
- [tributyrin results in increased positive regulation of dendritic cell antigen processing and presentation] which results in increased uptake of Fluorescein-5-isothiocyanate, in Skin, Dendritic Cells (PMID 30503584)
- diisodecyl phthalate promotes the reaction [Fluorescein-5-isothiocyanate results in increased reactive oxygen species biosynthetic process], in Ear, Skin (PMID 27871981)
- Fluorescein-5-isothiocyanate results in increased reactive oxygen species biosynthetic process, in Ear, Skin (PMID 27871981)
- Melatonin inhibits the reaction [diisodecyl phthalate promotes the reaction [Fluorescein-5-isothiocyanate results in increased reactive oxygen species biosynthetic process]], in Ear, Skin (PMID 27871981)
- [Dibutyl Phthalate results in increased response to xenobiotic stimulus] which results in increased susceptibility to Fluorescein-5-isothiocyanate, in Skin, Dendritic Cells (PMID 30503584)
- [tributyrin results in increased response to xenobiotic stimulus] which results in increased susceptibility to Fluorescein-5-isothiocyanate, in Skin, Dendritic Cells (PMID 30503584)
